Regulated entity: SKI
Type: protein
Organism: Homo sapiens
Identifier: P12755
Protein name: Ski oncogene

Curated causal relations that act on it:
1. PRDM16 (Histone-lysine N-methyltransferase PRDM16) up-regulates SKI by binding.
  Evidence (PMID 19049980; Homo sapiens): Biochemical analysis demonstrated that mel1 interacts with ski and inhibits tgf-_ signaling by stabilizing the inactive smad3-ski complex on the promoter of tgf-_ target genes.
2. AKT (protein family: AKT1, AKT2, AKT3) down-regulates SKI by phosphorylation at Thr458 (QPRKRKLtVDTPGAP).
  Evidence (PMID 19875456; Homo sapiens): The phosphorylation of ski at threonine 458 is induced by akt pathway activators including insulin, insulin-like growth factor-1, and hepatocyte growth factor. The phosphorylation of ski causes its destabilization and reduces ski-mediated inhibition of expression of another negative regulator of tgf-beta, smad7
3. AKT1 (RAC-alpha serine/threonine-protein kinase) down-regulates SKI by phosphorylation at Thr458 (QPRKRKLtVDTPGAP).
  Evidence (PMID 19875456; Homo sapiens): The phosphorylation of ski at threonine 458 is induced by akt pathway activators including insulin, insulin-like growth factor-1, and hepatocyte growth factor. The phosphorylation of ski causes its destabilization and reduces ski-mediated inhibition of expression of another negative regulator of tgf-beta, smad7
4. AURKA (Aurora kinase A) destabilizes SKI by phosphorylation at Ser326 (RRVPRVSsEPPASIR), Ser383 (LSAFRPWsPAVSASE).
  Evidence (PMID 26138431; in vitro): Here we show that AURKA phosphorylates in vitro the transcripcional co-repressor Ski on aminoacids Ser326 and Ser383. Phosphorylations on these aminoacids decreased Ski protein half-life
5. RNF111 (E3 ubiquitin-protein ligase Arkadia) down-regulates SKI by ubiquitination.
  Evidence (PMID 18451154; Homo sapiens, breast cancer cell, lung cancer cell): On tgf-beta treatment, the e3 ubiquitin ligase arkadia mediates degradation of ski in a smad-dependent manner